Organism: Homo sapiens

Complexes listed under this subunit:
1. HT_SC_Cluster119: WDR55, LYAR, [this subunit] [Compleat]

Subunit: NOP53